Coumermic acid (cpd09222) in ModelSEED biochemistry

formula C27H19N3O10, charge -2, mass 545.0; SMILES Cc1c(C(=O)Nc2c([O-])c3ccc(O)c(C)c3oc2=O)c[nH]c1C(=O)Nc1c([O-])c2ccc(O)c(C)c2oc1=O; InChIKey KUACUXAJPDYURP-UHFFFAOYSA-L

KEGG C12479

Formed in:
- ATP + 3-Amino-4,7-dihydroxy-8-methylcoumarin + Coumeroic acid <=> PPi + AMP + Coumermic acid (rxn04593)
- ATP + 2 S-Adenosyl-L-methionine + 3-Amino-4,7-dihydroxycoumarin + 5-[[(4,7-Dihydroxy-2-oxo-2H-1-benzopyran-3-yl)amino]carbonyl]-4-methyl-1H-pyrrole-3-carboxylate => PPi + AMP + 2 S-Adenosyl-homocysteine + 2 H+ + Coumermic acid (rxn39771)
Consumed in:
- 2 S-Adenosyl-L-methionine + Coumermic acid + 2 dTDP-5-dimethyl-L-lyxose <=> 2 S-Adenosyl-homocysteine + 4 H+ + 2 dTDP + Coumermycin D (rxn04584)